# thiamine pyrophosphokinase
KEGG ortholog K00949
Symbol: thiN, TPK1, THI80
EC: 2.7.6.2

Reactions catalysed:
ATP + Thiamine <=> AMP + Thiamin diphosphate (R00619)

Pathways:
Thiamine metabolism (map00730)
Metabolic pathways (map01100)
Biosynthesis of cofactors (map01240)

Modules:
Thiamine biosynthesis, plants, AIR (+ NAD+) => TMP/thiamine/TPP (M00897)
Thiamine biosynthesis, pyridoxal-5P => TMP/thiamine/TPP (M00898)

Diseases:
Thiamine pyrophosphokinase deficiency (H01567)
Thiamine metabolism dysfunction syndrome (H02832)

Functional classification:
Enzymes > 2. Transferases > 2.7  Transferring phosphorus-containing groups > 2.7.6  Diphosphotransferases > 2.7.6.2  thiamine diphosphokinase

Genes in model organisms:
Homo sapiens (human): TPK1
Mus musculus (house mouse): Tpk1
Drosophila melanogaster (fruit fly): CG14721
Caenorhabditis elegans (nematode): tpk-1
Saccharomyces cerevisiae (budding yeast): THI80
Arabidopsis thaliana (thale cress): TPK1, TPK2
Bacillus subtilis subsp. subtilis 168: thiN
Rattus norvegicus (rat): Tpk1
Danio rerio (zebrafish): tpk1
Oryza sativa japonica (Japanese rice): OsTPK2, OsTPK1, OsJ_18271

Cross-references:
COG: COG1564
GO: 0004788

References:
Nosaka K et al. Isolation and characterization of a human thiamine pyrophosphokinase cDNA. Biochim Biophys Acta 1517:293-7 (2001) doi:10.1016/s0167-4781(00)00247-5
